CCDC93
Organism: Homo sapiens
Identifier: Q567U6
Protein name: Coiled-coil domain-containing protein 93

Regulation collected from pathway and interaction resources:
- AR (Androgen receptor) regulates transcription of CCDC93 [HTRIdb; PMID 20610535]
- Binding partners, no direction known: CCDC22 [HINT, IntAct; PMID 25355947, 26496610, 29778605, 33961781, 35271311, 37172566, 38459129]; COMMD1 [HINT, IntAct; PMID 25355947, 26496610, 33961781, 35271311, 37172566]; COMMD10 [HINT, IntAct; PMID 25355947, 26496610, 33961781, 35271311, 37172566, 38459129]; COMMD2 [HINT, IntAct; PMID 25355947, 26496610, 33961781, 35271311, 37172566, 38459129]; COMMD3 [HINT, IntAct; PMID 25355947, 26496610, 30833792, 33961781, 37172566, 38459129]; COMMD4 [HINT, IntAct; PMID 25355947, 33961781, 35271311, 37172566, 38459129]; COMMD5 [HINT, IntAct; PMID 25355947, 26496610, 33961781, 35271311, 37172566, 38459129]; COMMD6 [HINT, IntAct; PMID 25355947, 26496610, 33961781, 35271311, 37172566]; COMMD7 [HINT, IntAct; PMID 25355947, 35271311, 37172566, 38459129]; COMMD8 [HINT, IntAct; PMID 25355947, 26496610, 33961781, 35271311]; COMMD9 [HINT, IntAct; PMID 25355947, 26496610, 35271311, 37172566, 38459129]; DENND10 [HINT, IntAct; PMID 33961781, 35271311, 37172566, 38459129]

Intercellular roles and location: intracellular